MNXR175973: RXN-11262.c

Reaction: N(1),N(5),N(10)-tris[(E)-feruloyl]spermidine + 3 a reduced two electron carrier + 3 O2 = N(1),N(5),N(10)-tris[(E)-5-hydroxyferuloyl]spermidine + 3 Acceptor + 3 H2O
Not balanced or not checked.
EC numbers: 1.14.-.-

The same reaction in each source database:
- ModelSEED rxn21587 (RXN-11262.c): 3 O2 + N1,N5,N10-Triferuloyl spermidine + 3 Donor-H2 = 3 H2O + N1,N5,N10-Tri-(hydroxyferuloyl)-spermidine + 3 Acceptor
